A KEGG ortholog group

Pathways:
  Mitophagy - animal (map04137)

Functional classification:
  KEGG Orthology (KO) > Brite Hierarchies > Protein families: metabolism > Peptidases and inhibitors
  KEGG Orthology (KO) > Brite Hierarchies > Protein families: genetic information processing > Membrane trafficking
  KEGG Orthology (KO) > Brite Hierarchies > Protein families: genetic information processing > Ubiquitin system
  Enzymes > 3. Hydrolases > 3.4  Acting on peptide bonds (peptidases) > 3.4.19  Omega peptidases > 3.4.19.12  ubiquitinyl hydrolase 1
  Peptidases and inhibitors > Cysteine peptidases > Family C19: ubiquitin-specific protease family
  Membrane trafficking > Autophagy > Mitophagy > Other mitophagy associated  proteins
  Ubiquitin system > Deubiquitinating enzyme (DUB) > Ubiquitin-specific proteases (UBPs) > UBP/USP

The ortholog described above: ubiquitin carboxyl-terminal hydrolase 30
KEGG ortholog K11851
Symbol: USP30
EC: 3.4.19.12

Genes in model organisms:
  Homo sapiens (human): USP30
  Mus musculus (house mouse): Usp30
  Drosophila melanogaster (fruit fly): Usp30
  Caenorhabditis elegans (nematode): Y67D2.2
  Arabidopsis thaliana (thale cress): UBP27
  Rattus norvegicus (rat): Usp30
  Danio rerio (zebrafish): usp30
  Oryza sativa japonica (Japanese rice): 9266560

Cross-references:
  GO: 0004843

References:
  Nakamura N and Hirose S. Regulation of mitochondrial morphology by USP30, a deubiquitinating enzyme present in the mitochondrial outer membrane. Mol Biol Cell 19:1903-11 (2008) doi:10.1091/mbc.E07-11-1103
